Causal activity model. Organism: Danio rerio.

1. activity of trappc9 [mutant phenotype: PMID 37416774]
   is causally upstream of or within neuron projection morphogenesis [mutant phenotype: PMID 37416774]
Other statements:
- molecular_function
- neuron projection morphogenesis
- trappc9

Gene products: trappc9

Model: Neuron projection morphogenesis enabled by trappc9 Drer